Mast Cells: A New Frontier for Cancer Immunotherapy
Mast Cells: A New Frontier for Cancer Immunotherapy. Jake N. Lichterman, et al. Cells. 2021 Jun;10(6):1270. PMC8223777, F2

Therapeutic strategies to target mast cells for cancer immunotherapy. Mast cells can be therapeutically targeted by (1) decreasing cell numbers through c-KIT inhibition, (2) modulating mast cell activation and phenotype (through mast cell stabilizers, FcεR1 signaling pathway activators/inhibitors, antibodies targeting inhibitory receptors and ligands, TLR agonists), and (3) altering secreted mast cell mediators and their downstream effects. c-KIT, tyrosine protein kinase KIT or CD117; SYK, spleen tyrosine kinase; PI3K, phosphoinositide 3-kinase; BTK, Bruton’s tyrosine kinase; SHIP-1, Src homology 2 domain containing inositol polyphosphate 5-phosphatase 1; SIGLEC-8, sialic acid-binding Ig-like lectin 8; FcγRIIB, Fc gamma receptor IIB; PD-L1, programmed death ligand 1; TLR, toll-like receptor; TNF-α, tumor necrosis factor alpha; H1R-H4R, histamine 1–4 receptor; FcεR1, high-affinity IgE receptor or Fc epsilon receptor 1; IgE, immunoglobulin E.

Candidate Mus musculus genes, from OCR of the figure and alias matching: Syk, Btk, Tlr2, Tlr7, Tlr4
